# 1-O-alkyl-2-acyl-sn-glycero-3-phosphoethanolamine

SwissLipids class SLM:000000456.
Abbreviation: PE(O-)
Synonyms: Phosphatidylethanolamine(O-)
Parent class: 1-O-alkyl-2-acyl-glycero-3-phosphoethanolamine
Formula: C6H12NO7PR2
SMILES: [NH3+]CCOP([O-])(=O)OC[C@@H](CO[*])OC([*])=O
ChEBI: CHEBI:60520
Lipid structures in the class: 1513